Data on one enzyme class from the literature (BRENDA) (part 1 of 3)
Reaction and mechanism in Thermosynechococcus vestitus: 2 reduced ferredoxin [iron-sulfur] cluster + plastoquinone + 6 H+[side 1] = 2 oxidized ferredoxin [iron-sulfur] cluster + plastoquinol + 7 H+[side 2] (proposed models for the electron-transfer mechanism of NDH, overview. NDH could possess several electron transfer routes, which would serve to maximize plastoquinone reduction and avoid deleterious off-target chemistry of the semi-plastoquinone radical) [Laughlin 2019]
Natural substrates and products in Thermosynechococcus vestitus: 2 reduced ferredoxin [iron-sulfur] cluster + plastoquinone + 6 H+[side 1] -> 2 oxidized ferredoxin [iron-sulfur] cluster + plastoquinol + 7 H+[side 2] [Peltier 2016, Zhang 2005, Pan 2020, Zhang 2020, Laughlin 2019, He 2015, Battchikova 2007, Wulfhorst 2014, Schuller 2019]
Substrates and products in Thermosynechococcus vestitus: 2 reduced ferredoxin [iron-sulfur] cluster + plastoquinone + 6 H+[side 1] -> 2 oxidized ferredoxin [iron-sulfur] cluster + plastoquinol + 7 H+[side 2] (analysis of binding manner of NDH-1L with Fd and PQ, binding structures, overview) [Pan 2020]; the ferredoxin (Fd) binding pocket is mainly formed by subunits NdhI and NdhH, structure overview. Fd and NdhV almost symmetrically bind the hairpin loop of NdhI from the opposite sides [Pan 2020]; 2 reduced ferredoxin [iron-sulfur] cluster + plastoquinone + 6 H+[side 1] -> 2 oxidized ferredoxin [iron-sulfur] cluster + plastoquinol + 7 H+[side 2] (the OPS subunits, specifically NdhS, enable NDH to accept electrons from its electron donor, ferredoxin) [Laughlin 2019]; electron transfer via ferredoxin might be a possible pathway to chloroplast NDH and cyanobacterial NDH-1 [Wulfhorst 2014]
Cofactors in Thermosynechococcus vestitus: Ferredoxin (both chloroplast and cyanobacterial NDH-1s oxidize reduced ferredoxin. The NdhS subunit of the hydrophilic domain of NDH-1M is essential for binding of Fd, the putative electron donor to cyanobacterial NDH-1 complexes) [Peltier 2016]; plastoquinone [Peltier 2016, Zhang 2005, Pan 2020, Laughlin 2019, He 2015, Battchikova 2007, Wulfhorst 2014]; Ferredoxin [Zhang 2005, Pan 2020, Battchikova 2007, Wulfhorst 2014]; [4Fe-4S] cluster [Pan 2020, Laughlin 2019]; hydrophobic cofactors identified in the Fd-NDH-1L complex structure, i.e. beta-carotene, dipalmitoylphosphatidylglycerol, sulfoquinovosyldiacylglycerol, and digalactosyldiacylglycerol, overview [Zhang 2020]; Ferredoxin (the OPS subunits, specifically NdhS, enable NDH to accept electrons from its electron donor, ferredoxin) [Laughlin 2019]; Ferredoxin (interaction of ferredoxin (Fd) with subunit NdhS, subunit NdhH is involved) [He 2015]; Fe-S cluster (presence of several iron-sulfur clusters) [Battchikova 2007]; FMN [Battchikova 2007]
Metals and ions in Thermosynechococcus vestitus: Fe2+ (bound in [4Fe-4S] clusters and ferredoxin) [Pan 2020]; Fe2+ (in the ferredoxin cofactor) [He 2015]
KM in Thermosynechococcus vestitus: 0.059 mM for reduced ferredoxin [iron-sulfur] cluster (pH and temperature not specified in the publication, surface plasmon resonance measurement) [He 2015]
Function in Thermosynechococcus vestitus: evolution (in addition to the NDH-1M module, which is common to all complexes, cyanobacterial NDH-1 complexes differ in the nature of the NdhD and NdhF subunits. Evolution of NDH-1-related protein complexes, overview) [Peltier 2016]; metabolism (biochemical composition and activity of NDH-1 in relation to the physiology and regulation of photosynthesis, particularly focusing on their roles in cyclic electron flow around PSI, chlororespiration, and acclimation to changing environments, comparison to NDH-2. Metabolic and physiological functions of NDH-1, regulation of NDH-1, overview) [Peltier 2016]; physiological function (metabolic and physiological functions of NDH-1, overview) [Peltier 2016]; NDH-1L structure modeling, structure-function analysis, overview. Analysis of the binding manner of NDH-1L with Fd and PQ, as well as the structural elements crucial for proper functioning of the NDH-1L complex. The hydrophilic arm contains nine NDH subunits, including NdhV and the [4Fe-4S] clusters, the NDH-1L is more rigid in the membrane arm at low pH, whereas the complex is more strongly associated between its two arms at higher pH. NdhV is composed of central loops/beta-strands, which is flanked by the N- and C-terminal helix at one side. In the NDH-Fd structure, NdhV is located above NdhN and NdhS. The central loops/beta-strands of NdhV join with the loops/beta-strands of NdhS, forming strong interactions. In NDH complex, the soluble subunits NdhK and NdhH together with the membrane subunit NdhA play major role in maintaining the association between the membrane and hydrophilic arms. In addition, NdhI, NdhC, and the OPS subunit NdhL also contribute to the interaction between the two arms. The cytoplasmic loop between the first and second TMH (TMH1-2 loop) of NdhC contacts NdhA and the soluble subunits NdhK/NdhH/NdhM, reinforcing the interactions between the two arms. Moreover, the membrane subunit NdhL has a C-terminal fragment projecting into the cytoplasmic region and associating with NdhI/NdhN. While the soluble NdhI possesses an N-terminal amphiphilic helix (N-helix) that embraces the membrane subunits NdhA/NdhL. In addition, three lipid molecules are found at the interface between the two arms, facilitating their association. Two of these lipids link the N-helix of NdhI with the membrane domain of NdhA and NdhC, whereas the third lipid is located in an enclosed cavity formed by the N-terminal fragments from NdhL, NdhN, and NdhK. Pivotal role of lipid molecules in connecting the hydrophilic arm with the membrane arm of the NDH complex [Pan 2020]
Function in Thermosynechococcus vestitus: physiological function (NAD(P)H dehydrogenase-like (NDH) complex NDH-1L of cyanobacteria plays a crucial role in cyclic electron flow (CEF) around photosystem I and respiration processes. NDH-1L couples the electron transport from ferredoxin (Fd) to plastoquinone (PQ) and proton pumping from cytoplasm to the lumen that drives the ATP production. NDH-1L-dependent CEF increases the ATP/NADPH ratio, and is therefore pivotal for oxygenic phototrophs to function under stress) [Pan 2020]; evolution (photosynthetic NDH-1L and respiratory complex I share a conserved L-shaped skeleton and are suggested to originate commonly from a group 4 membrane-bound [NiFe] hydrogenase that accepts electron from ferredoxin (Fd). During evolution, however, respiratory complex I and photosynthetic NDH-1L developed different catalytic reactions. An NADH-binding module consisting of three subunits is capable of oxidizing NADH in the respiratory complex I. But the counterpart of this NADH-binding-module is absent in the photosynthetic NDH-1L complex. The photosynthetic NDH-1L complex retains an original electron input module that accepts electrons from Fd) [Zhang 2020]; malfunction (deletion of NdhS causes a similar level of defect in the NDHCET activity as in DELTAndhV cells in response to high-light irradiation) [Zhang 2020]; metabolism (NDH-1 is a key component of the cyclic-electron-transfer around photosystem I (PSI CET) pathway, an important antioxidant mechanism for efficient photosynthesis) [Zhang 2020]; physiological function (the NDH-1MS complex without NdhO is induced to accelerate the NDH-CET activity by long-term high-light irradiation. Enzyme domains and 10 complex components (NdhJ, NdhO, NdhV, NdhI, NdhS, NdhH, NdhM, NdhN, NdhK, and Fd), structure-function relationship, overview) [Zhang 2020]; evolution (NDH possesses 11 of the 14 core complex I subunits, as well as several oxygenic-photosynthesis-specific (OPS) subunits that are conserved from cyanobacteria to plants. However, the three core complex I subunits that are involved in accepting electrons from NAD(P)H are notably absent in NDH. NDH adopts an L-shaped structure that is characteristic of respiratory NADH dehydrogenase complexes) [Laughlin 2019]; the OPS subunits, specifically NdhS, enable NDH to accept electrons from its electron donor, ferredoxin. Analysis of the arrangement of redox chain and cofactors within the peripheral arm, structure-function analysis, overview [Laughlin 2019]
Function in Thermosynechococcus vestitus: physiological function (cyclic electron flow around photosystem I (PSI) is a mechanism by which photosynthetic organisms balance the levels of ATP and NADPH necessary for efficient photosynthesis. NAD(P)H dehydrogenase-like complex (NDH) is a key component of this pathway in most oxygenic photosynthetic organisms and is the last large photosynthetic membrane-protein complex. NDH transfers electrons originating from PSI to the plastoquinone pool while pumping protons across the thylakoid membrane, thereby increasing the amount of ATP produced per NADP+ molecule reduced. Mechanism of NDH acquiring and transfering electrons to plastoquinone, overview. The location of the OPS subunits supports a role in electron transfer and defines two potential ferredoxin-binding sites at the apex of the peripheral arm. NDH could possess several electron transfer routes, which would serve to maximize plastoquinone reduction and avoid deleterious off-target chemistry of the semi-plastoquinone radical) [Laughlin 2019]; the yeast two-hybrid system assay confirms the interaction of ferredoxin (Fd) with subunit NdhS and indicates that subunit NdhH is involved in the interaction [He 2015]; physiological function (the large size complex of cyanobacterial NAD(P)H dehydrogenase (NDH-1) complex (NDH-1L) plays a crucial role in a variety of bioenergetic reactions such as respiration and cyclic electron flow around photosystem I. The cyanobacterial NDH-1 complex catalyzes the electron transport from reduced ferredoxin (Fd) to plastoquinone via subunits NdhS and NdhH) [He 2015]; evolution (the ndhD and ndhF genes belong to a large family and might have appeared by ancient gene duplication events during evolution. NdhD1 and NdhF1 are present in all cyanobacteria sequenced so far, but the occurrence of other NdhD and NdhF genes varies among cyanobacteria. The ndhD1/ndhD2 and ndhF1 are related to chloroplast ndhD and ndhF genes, respectively, whereas the ndhD3/ndhD4 and ndhF3/ndhF4 types of genes are specific to cyanobacteria) [Battchikova 2007]; metabolism (reverse genetics and proteomics studies focussing on the structural and functional differences of the two types of cyanobacterial NDH-1 complexes: NDH-1L, important for respiration and PSI cyclic electron flow, and NDH-1MS, the low-CO2 inducible complex participating in CO2 uptake, overview. The NDH-1 complexes in cyanobacteria share a common NDH-1M core complex and differ in the composition of the distal membrane domain composed of specific NdhD and NdhF proteins, which in complexes involved in CO2 uptake is further associated with the hydrophilic carbon uptake (CUP) domain) [Battchikova 2007]
Function in Thermosynechococcus vestitus: soluble and membrane-type subunits, composition of the NDH-1 complex types in cyanobacteria: Ndh-1L, Ndh-1M, and Ndh-1MS, complex structure and interactions, detailed overview [Battchikova 2007]; physiological function (NDH-1/complex I is a multisubunit enzyme with the following characteristic features: the presence of flavin mononucleotide (FMN) and several iron-sulfur (Fe-S) clusters, sensitivity to rotenone or piericidin A, and an L-shaped structure with a membrane domain and a perpendicular peripheral domain composed of hydrophobic and hydrophilic subunits. In cyanobacteria, the NDH-1 complexes are involved in inorganic carbon-concentrating mechanisms, which are vitally important for aquatic phototrophs under carbon limitation in order to compensate for the relatively low affinity of their Rubisco for CO2. NDH-1 participates in cellular respiration and PSI cyclic electron flow in cyanobacteria, and the NdhB subunit is essential for both functions) [Battchikova 2007]; evolution (the cyanobacterial NADPH:plastoquinone oxidoreductase complex (NDH-1) is related to Complex I of eubacteria and mitochondria. At least four different NDH-1 subtypes (NDH-1L, NDH-1L', NDH-1MS, NDH-1MS') have been identified or postulated for cyanobacteria so far. NDH-1L and NDH-1L' are involved in respiration whereas NDH1-MS and NDH-1MS' link the Complex I specific and electron flow dependent proton-pumping activity to unique carbon concentration mechanisms (CCM) in an undefined process. Electron transfer via ferredoxin might be a possible pathway to chloroplast NDH and cyanobacterial NDH-1) [Wulfhorst 2014]; malfunction (NdhP is essential for NDH-1L formation, as this type of NDH-1 is not detectable in a DndhP::Km mutant) [Wulfhorst 2014]; NdhP is a unique component of the 450 kDa NDH-1L complex, that is involved in respiration and CET at high CO2 concentration, and not detectable in the NDH-1MS and NDH-1MS' complexes that play a role in carbon concentration [Wulfhorst 2014]; physiological function (the cyanobacterial NADPH:plastoquinone oxidoreductase complex (NDH-1) is related to Complex I of eubacteria and mitochondria, it plays a pivotal role in respiration as well as in cyclic electron transfer (CET) around PSI and is involved in a unique carbon concentration mechanism (CCM). NdhP peptide is a unique component of the NDH-1L subtype and essential for its assembly. Electron transfer via ferredoxin might be a possible pathway to chloroplast NDH and cyanobacterial NDH-1) [Wulfhorst 2014]
Function in Thermosynechococcus vestitus: X-ray diffraction structure determination at 3.0 A resolution and analysis, modeling, and structure-function analysis, overview. The model reveals structural adaptations that facilitate binding and electron transfer from the photosynthetic electron carrier ferredoxin. Ferredoxin directly mediates electron transfer between photosystem I and complex I, instead of using intermediates such as NADPH (the reduced form of nicotinamide adenine dinucleotide phosphate). A large rate constant for association of ferredoxin to complex I indicates efficient recognition, with the protein subunit NdhS being the key component in this process [Schuller 2019]; physiological function (photosynthetic complex I enables cyclic electron flow around photosystem I, a regulatory mechanism for photosynthetic energy conversion) [Schuller 2019]
Localisation in Thermosynechococcus vestitus: thylakoid membrane [Peltier 2016, Zhang 2005, Zhang 2020, Battchikova 2007]; thylakoid membrane (the NDH-1L is more rigid in the membrane arm at low pH, whereas the complex is more strongly associated between its two arms at higher pH) [Pan 2020]; all NdhF, NdhD proteins and NdhB contain 12-17 transmembrane helixes [Battchikova 2007]
Variants in Thermosynechococcus vestitus: several strains of Thermosynechococcus elongatus are constructed by adding a His-tag to different subunits of NDH-1. Two strains with His-tag on CupA and NdhL are successfully used to isolate NDH-1 complexes by one-step Ni2+ column chromatography, revealing the presence of three complexes with molecular masses of about 450, 300 and 190 kDa, which are identified by MS to be NDH-1L, NDH-1M and NDH-1S respectively. A larger complex of about 490 kDa is also isolated from the NdhL-His strain. This complex, designated NDH-1MS, is composed of NDH-1M and NDH-1S (EC 7.1.1.11). Selection of the subunit for His tagging is crucial for isolation of NDH-1 complexes [Zhang 2005]; preparation of NDH-Fd supercomplex: the purified NDH-1L complex is concentrated to 1 mg/ml and mixed with NdhS, NdhV, and Fd proteins. The molar ratio of NDH-1L:NdhS:NdhV:Fd is set to 1:4:6:6. The mixture is incubated for 1 h at 20°C and then concentrated to 12 mg/ml [Pan 2020]
Subunits in Thermosynechococcus vestitus: different NDH-1 complexes are found in the cyanobacterial thylakoid membrane. All of these complexes contain the NDH-1M module, which is composed of both hydrophilic and hydrophobic domains and is presently known to comprise 14 subunits (NdhA-C, NdhE, NdhG-O, and NdhS). NDH-1M has no physiological function by itself but represents an assembly intermediate for functional NDH-1 complexes. The NdhH-K, NdhO, and NdhS subunits form the hydrophilic domain, while the NdhA-C, NdhE, NdhG, and NdhL-N subunits are components of the hydrophobic membrane domain. The NdhO subunit, assigned to the hydrophobic domain, is shown to strongly interact with the NdhI and NdhK subunits of the hydrophilic domain, thereby providing flexibility and maximal NDH-dependent cyclic electron transport (NDH-CET) activity under high-light conditions. The NdhS subunit of the hydrophilic domain of NDH-1M is essential for binding of Fd, the putative electron donor to cyanobacterial NDH-1 complexes, as in the case of plant chloroplasts [Peltier 2016]; several strains of Thermosynechococcus elongatus are constructed by adding a His-tag to different subunits of NDH-1. Two strains with His-tag on CupA and NdhL are successfully used to isolate NDH-1 complexes by one-step Ni2+ column chromatography, revealing the presence of three complexes with molecular masses of about 450, 300 and 190 kDa, which are identified by MS to be NDH-1L, NDH-1M and NDH-1S respectively. A larger complex of about 490 kDa is also isolated from the NdhL-His strain. This complex, designated NDH-1MS, is composed of NDH-1M and NDH-1S (EC 7.1.1.11). The NDH-1L complex is recovered from wild-type cells of Thermosynechococcus elongatus by Ni2+ column chromatography. NdhF1 subunit present only in NDH-1L has a sequence of -HHDHHSHH- internally, which appears to have an affinity for the Ni2+ column. NDH-1S or NDH-1M are not recovered from wild-type cells by chromatography of this kind. The BN/SDS/PAGE analysis of membranes solubilized by a low concentration of detergent indicated the presence of abundant NDH-1MS, but not NDH-1M or NDH-1S. Thus, NDH-1S is associated with NDH-1M in vivo. Selection of the subunit for His tagging is crucial for isolation of NDH-1 complexes [Zhang 2005]; two structures of NDH-1L from Thermosynechococcus elongatus strain BP-1, in complex with one ferredoxin (Fd) and an endogenous plastoquinone (PQ), respectively. Comparison of NDH-PQ structure (NDHpH7) with previously reported two NDH-1L structures NDHpH6 and NDHpH8 (PDB IDs 6NBY and 6HUM) superposed on NdhA subunit, overview [Pan 2020]
Subunits in Thermosynechococcus vestitus: analysis of the 3.2-A-resolution cryo-EM structure of the ferredoxin (Fd)-NDH-1L complex from Thermosynechococcus elongatus, NdhS is a constitutive component of NDH-1L and adopts an SH3-like fold, it is the Fd-binding subunit in NDH-1L. But it is unlikely NdhS plays a major role in direct Fd binding, even though the C-terminal 10-residue tail of NdhS is not visible in the EM density. It is more likely that NdhS makes its contribution indirectly as a foothold holding the transient NdhV in the NDH-1L complex for Fd binding. NdhS is required for accumulation of NdhV in the thylakoid membranes but not vice versa. NdhV is a transient subunit of NDH-1L, NdhV can function as an Fd-binding cofactor, guiding the association of Fd to the NDH-1L complex. NdhV may also accelerate the electron transfer rate by helping stabilize the Fd-NdhI interface in an electron transfer-competent conformation. NdhO might be a negative regulator of NDH-CET activity. The Fd-NDH-1L complex structure reveals that all four OPS regulatory subunits are in close vicinity to the electron transport pathway in NDH-1L-NdhL adjacent to the electron acceptor PQ cavity while NdhV, NdhS, and NdhO are at the electron donor Fd-binding site. The peripheral arm of NDH-1L adopts a cylinder-shaped architecture organized by four conserved core subunits (NdhH-NdhK) and two OPS structural subunits (NdhM and NdhN). The central axis of the cylinder is the redox chain of three [4Fe-4S] clusters composed of distal and medial clusters N6a and N6b coordinated in NdhI and terminal cluster. OPS regulatory subunits NdhS, NdhV, and NdhO all fold into small compact structures, binding to the apex of the peripheral arm. NdhS stably sits in a groove of NdhI, holding NdhV to attach to and buttress NdhI for Fd binding and electron transfer. On the opposite side of NdhI, NdhO is secured on the surface of the peripheral arm through interactions with NdhJ, NdhK, and NdhN [Zhang 2020]; NDH adopts an L-shaped structure that is characteristic of respiratory NADH dehydrogenase complexes. NDH possesses 11 of the 14 core complex I subunits, as well as several oxygenic-photosynthesis-specific (OPS) subunits that are conserved from cyanobacteria to plants. However, the three core complex I subunits that are involved in accepting electrons from NAD(P)H are notably absent in NDH. OPS subunits NdhO and NdhS and the beta-hairpin of core subunit NdhI, surface model, structure-function analysis, overview [Laughlin 2019]
Subunits in Thermosynechococcus vestitus: oligomer (the native NDH-1L complex comprises 14 subunits, including the NdhS subunit containing ferredoxin (Fd)-docking site domain) [He 2015]; subunit NdhP is essential for stable NDH-1L assembly in Thermosynechococcus elongatus. It is localized in the NDH-1L specific distal unit of the NDH-1 complex, that is formed by the subunits NdhD1 and NdhF1 [Wulfhorst 2014]
Molecular weight in Thermosynechococcus vestitus: 450000 Da (about, complex NDH-1L, MALDI-TOF mass spectrometry) [Zhang 2005]; 500000 Da (about, native NDH-1L complex, gel filtration) [He 2015]
pH optimum in Thermosynechococcus vestitus: 7-8 [Pan 2020]
pH range in Thermosynechococcus vestitus: comparison of NDH-PQ structure (NDHpH7) with previously reported two NDH-1L structures NDHpH6 and NDHpH8 (PDB IDs 6NBY and 6HUM) superposed on NdhA subunit, overview [Pan 2020]; 6-9 (highly reduced activity at pH 6.0 and pH 9.0, maximal activity at pH 7.0-8.0) [Pan 2020]
Temperature optimum in Thermosynechococcus vestitus: 37 °C (assay at) [Pan 2020]
Crystal structure in Thermosynechococcus vestitus: X-ray diffraction structure determination at 3.0 A resolution and analysis, modeling, overview [Schuller 2019]
Cloning in Thermosynechococcus vestitus: the Synechocystis sp. PCC6803 genome contains six different ndhD genes (ndhD1-6) and three different ndhF genes (ndhF1, ndhF3, and ndhF4) [Peltier 2016]; gene ndhL, recombinant expression of HIs-tagged enzyme complex in Thermosynechococcus elongatus [Zhang 2005]; gene ndhS , recombinant expression of two NDH-1L subunits, NdhS and ferredoxin [Pan 2020]; gene ndhP, recombinant expression of C-terminally His-tagged subunit NdhP as GFP superfolder fusion protein in Thermosynechococcus elongatus, recombinant Strep-tagged enzyme encoded by gene ndhL (tsr0706) is expressed in Thermosynechococcus elongatus [Wulfhorst 2014]
Purification in Thermosynechococcus vestitus: wild-type NDH-1L complex is recovered from wild-type cells of Thermosynechococcus elongatus by Ni2+ column chromatography, NDH-1S or NDH-1M is not recovered from wild-type cells by chromatography of this kind, recombinant His-tagged enzyme complex NDH-1L from Thermosynechococcus elongatus solubilized thylakoid membranes by nickel affinity chromatography [Zhang 2005]; native NDH-1L complex from strain BP-1 by membrane preparation through ultracentrifugation at 150000 x g, nickel affinity chromatography (owing to the native histidine-rich area within the hydrophobic subunit NdhF1), and solubilization with 1% w/v n-dodecyl-beta-D-maltoside, followed by again nickel affinity chromatography, ultrafiltration, and gel filtration [Pan 2020]; high grade purification of native NDH-1L complex from cells of Thermosynechococcus elongatus by nickel affinity chromatography and gel filtration [He 2015]; in the NDH-1 complex, the interactions between the connecting and membrane core domains seem to be strong enough to keep them together during solubilization [Battchikova 2007]
Natural substrates and products in Synechocystis sp. PCC 6803: 2 reduced ferredoxin [iron-sulfur] cluster + plastoquinone + 6 H+[side 1] -> 2 oxidized ferredoxin [iron-sulfur] cluster + plastoquinol + 7 H+[side 2] [Peltier 2016, Saura 2019, Ma 2015, Battchikova 2011, Gao 2016]
Substrates and products in Synechocystis sp. PCC 6803: 2 reduced ferredoxin [iron-sulfur] cluster + plastoquinone + 6 H+[side 1] -> 2 oxidized ferredoxin [iron-sulfur] cluster + plastoquinol + 7 H+[side 2] (NDH-I operates with ferredoxin, that binds to NDH-S subunit. Electrons are transferred from ferredoxin (Fd) to plastoquinone (PQ) in the ca. 60 A long hydrophilic domain, and the released free energy is employed for proton pumping across the ca. 200 A membrane domain. The electron transfer process in NDH-1 is likely to be kinetically limited by the diffusion of ferredoxin. The redox potential of cyanobacterial ferredoxin is in the ca. -420 mV range [49], i.e., 100 mV lower than the electron donor NADH in complex I. This small redox drop from ferredoxin to N2 may thus help to drive the electrons to PQ, to stepwise reduce PQ via PQ-/radical to plastoquinol (PQH2)) [Saura 2019]
Cofactors in Synechocystis sp. PCC 6803: Ferredoxin (both chloroplast and cyanobacterial NDH-1s oxidize reduced ferredoxin. The NdhS subunit of the hydrophilic domain of NDH-1M is essential for binding of Fd, the putative electron donor to cyanobacterial NDH-1 complexes) [Peltier 2016]; plastoquinone [Peltier 2016, Ma 2015, Battchikova 2011, Gao 2016]; Fe-S center (FeS centers, N6a, N6b, and N2, showing edge-to-edge distances between the clusters) [Saura 2019]; Ferredoxin (in contrast to the respiratory complex I, which receives electrons from NADH via FMN across a ca. 100 A-long chain of 8-9 FeS centers, ferredoxin has been suggested to bind to subunit NdhS, and provide electrons directly to the N6a center) [Saura 2019]; plastoquinone (in contrast to complex I, which employs ubiquinone or menaquinone, the NDH-1 complex operates with plastoquinone. The PQ binding site and its edge-to-edge distance to N2. The figure also shows an electrostatic wire connecting the PQ site to the NdhA subunit (in green) of the membrane domain) [Saura 2019]; Ferredoxin (NdhS is suggested to be a ferredoxin (Fd)-binding subunit of chloroplast NDH-1 based on the overall spatial homology of NdhS and the PsaE subunit of PSI complex. Because of a high homology of NdhS in cyanobacterial and chloroplastic NDH-1, cyanobacterial NdhS may also be an Fd-binding subunit. In higher plants, Fd has been suggested to be an exclusive electron donor to chloroplast NDH-1, distinctly different from the electron donor of complex I in nonphotosynthetic organisms. In addition to Fd, NADPH may be another potential electron donor in cyanobacterial NDH-1) [Ma 2015]; Ferredoxin [Battchikova 2011, Gao 2016]
Metals and ions in Synechocystis sp. PCC 6803: Fe2+ (FeS centers, N6a, N6b, and N2, showing edge-to-edge distances between the clusters) [Saura 2019]; Mg2+ (required) [Battchikova 2011]
Function in Synechocystis sp. PCC 6803: evolution (in addition to the NDH-1M module, which is common to all complexes, cyanobacterial NDH-1 complexes differ in the nature of the NdhD and NdhF subunits. The Synechocystis sp. PCC6803 genome contains six different ndhD genes (ndhD1-6) and three different ndhF genes (ndhF1, ndhF3, and ndhF4). Evolution of NDH-1-related protein complexes, overview) [Peltier 2016]; metabolism (biochemical composition and activity of NDH-1 in relation to the physiology and regulation of photosynthesis, particularly focusing on their roles in cyclic electron flow around PSI, chlororespiration, and acclimation to changing environments, comparison to NDH-2. Metabolic and physiological functions of NDH-1, regulation of NDH-1, overview) [Peltier 2016]; physiological function (metabolic and physiological functions of NDH-1, overview) [Peltier 2016]; evolution (NDH-1 is structurally related to respiratory complex I (NADH:ubiquinone oxidoreductase), but unlike the latter, the cyanobacterial enzyme supports cyclic electron flow around photosystem I as well as inorganic carbon uptake via CO2. NDH-1 is also present in plants and algae that harbor the respiratory and photosynthetic machineries in their mitochondria and chloroplasts, respectively. NdhS is homologous to the Src homology 3 domain-like fold found in the ferredoxin-binding site of PSI, and it may thus mediate binding of the electron donor ferredoxin to NDH-1) [Saura 2019]; NDH-1 is expressed in different isoforms. The NDH-1L and NDH-1L' isoforms support respiration and cyclic electron flow, whereas NDH-1MS and NDH-1MS' are involved in CO2 uptake. Moreover, the NDH-1L' and NDH-1MS' isoforms are constitutive, whereas the NDH-1L and NDH-1MS isoforms are expressed under low CO2 concentrations. All NDH-1 isoforms contain a hydrophilic domain with subunits NdhI/J/K/H harboring three ironsulfur (FeS) centers, N6a, N6b, and N2. In contrast to the respiratory complex I, which receives electrons from NADH via FMN across a ca. 100 A-long chain of 8-9 FeS centers, ferredoxin has been suggested to bind to subunit NdhS, and provide electrons directly to the N6a center. NdhS is homologous to the Src homology 3 domain-like fold found in the ferredoxin-binding site of PSI, and it may thus mediate binding of the electron donor ferredoxin to NDH-1. NDH-1 complex and proton channels structure-function analysis, molecular models of the cyanobacterial NDH-1 showing the NDH-1L isoform and NDH-1MS isoform, homology structure modeling, molecular dynamics simulations, detailed overview [Saura 2019]
Function in Synechocystis sp. PCC 6803: physiological function (the two NDH-1 isoforms are involved in redox-driven proton pumping (NDH-1L) and CO2-fixation (NDH-1MS)) [Saura 2019]; evolution (During the evolution from cyanobacteria to higher plants, there are significant changes in the localization and function of certain OPS Ndh subunits despite both cyanobacterial and chloroplastic NDH-1 complexes are classified in a same subclass originating from the complex I family, overview. (i) In cyanobacteria, NdhL-NdhN are localized in the middle of membrane-embedded arm and NdhP is included in the membrane arm. In contrast, in higher plants, NdhL-NdhN are localized in the hydrophilic arm and NdhP (NDF6) is a component of subcomplex B, an exclusive NDH-1 subcomplex in higher plants. (ii) In cyanobacteria, the absence of NdhL does not influence the stability and assembly of NDH-1L and NDH-1M complexes although impaired NDH-CET activity and CO2 uptake. In contrast, knockout of ndhL in higher plants results in entire collapse of hydrophilic arm of chloroplastic NDH-1 complex and consequently complete impairment of NDH-CET. (iii) In cyanobacteria, the deletion of ndhO stabilizes NDH-1 complex and increases NDH-CET activity. In higher plants, knockout of ndhO causes complete impairment of NDH-CET and entire collapse of hydrophilic arm of chloroplastic NDH-1 complex. Such opposite effects may be a result of different roles of cyanobacterial and chloroplastic NdhO in coping with environmental stresses. NdhO in cyanobacteria is suggested to be involved in modulating negatively NDH-CET, whereas NdhO in higher plants may mainly participate in stabilizing chloroplast NDH-1 complex. (iv) NdhQ is present in cyanobacteria but its homologue is absent in higher plants. The severe alteration of these OPS Ndh subunits implies significant changes in the activity of cyanobacterial and chloroplastic NDH-1 enzymes during evolution from cyanobacteria to higher plants. In addition, there are more drastic changes in other Ndh subunits during the evolution. In higher plants, Fd has been suggested to be an exclusive electron donor to chloroplast NDH-1, distinctly different from the electron donor of complex I in nonphotosynthetic organisms. In addition to Fd, NADPH may be another potential electron donor in cyanobacterial NDH-1 (cf. EC 7.1.1.11)) [Ma 2015]; malfunction (deletion of NdhQ impairs respiration but not CO2 uptake) [Ma 2015]; identification of seven oxygenic photosynthesis-specific (OPS) subunits of NDH-1 enzyme, NdhL to NdhQ and NdhS. Six of them are also found in higher plants but not in nonphototrophs. NdhQ appears to be present only in NDH-1L complex. In addition to these subunits, the NDH-1L complex contains NdhD1, NdhF1, NdhP, and NdhQ, and the NDH-1L' complex, which remains elusive, may include NdhD2 and NdhF1. Complex NDH-1S is composed of NdhD3, NdhF3, CupA, and CupS, whereas complex NDH-1S' is made up of NdhD4, NdhF4, and CupB. In Synechocystis sp. 6803, some hydrophilic subunits of wild-type NDH-1 complex, including NdhH-NdhK, NdhN, and NdhO, are copurified with photosystem I (PSI), and several PSI subunits, PsaB-PsaD and PsaF, are copurified with NDH-1 [Ma 2015]

Enzyme: EC 7.1.1.10: ferredoxin---quinone oxidoreductase (H+-translocating).
MetaCyc pathways: NADPH to cytochrome c oxidase via plastocyanin; cyclic electron flow
Protein in Thermosynechococcus vestitus: studied in [Peltier 2016, Battchikova 2007]; ndhL (Q8DKZ3) [Zhang 2005, Pan 2020, Zhang 2020, Laughlin 2019, He 2015, Wulfhorst 2014, Schuller 2019]
Names used in Thermosynechococcus vestitus: NDH-1 [Peltier 2016, Zhang 2020]; type I NADH dehydrogenase [Peltier 2016]; NDH-1L complex [Zhang 2005]; NdhL [Zhang 2005, Pan 2020, Wulfhorst 2014]; NAD(P)H dehydrogenase-like (NDH) complex [Pan 2020]; NDH-1L [Pan 2020, He 2015, Wulfhorst 2014]; complex I-like molecule NDH [Laughlin 2019]; cyanobacetrial NDH-1 complex [He 2015]; cyanobacterial NAD(P)H dehydrogenase complex [He 2015]; cyanobacterial NDH-1 complex [Battchikova 2007]; NADPH:plastoquinone oxidoreductase complex L [Wulfhorst 2014]; NdhP [Wulfhorst 2014]; tsr0706 [Wulfhorst 2014]; photosynthetic complex I [Schuller 2019]
Protein in Synechocystis sp. PCC 6803: studied in [Peltier 2016, Saura 2019, Ma 2015, Battchikova 2011, Zhang 2004, Gao 2016]

References:
[Peltier 2016] Peltier, G.; Aro, E.; Shikanai, T. NDH-1 and NDH-2 plastoquinone reductases in oxygenic photosynthesis (2016), Annu. Plant Biol., 67, 55-80 .
[Zhang 2005] Zhang, P.; Battchikova, N.; Paakkarinen, V.; Katoh, H.; Iwai, M.; Ikeuchi, M.; Pakrasi, H.B.; Ogawa, T.; Aro, E.M. Isolation, subunit composition and interaction of the NDH-1 complexes from Thermosynechococcus elongatus BP-1 (2005), Biochem. J., 390, 513-520 .
[Saura 2019] Saura, P.; Kaila, V.R.I. Molecular dynamics and structural models of the cyanobacterial NDH-1 complex (2019), Biochim. Biophys. Acta, 1860, 201-208 .
[Ma 2015] Ma, W.; Ogawa, T. Oxygenic photosynthesis-specific subunits of cyanobacterial NADPH dehydrogenases (2015), IUBMB Life, 67, 3-8 .
[Battchikova 2011] Battchikova, N.; Wei, L.; Du, L.; Bersanini, L.; Aro, E.M.; Ma, W. Identification of novel Ssl0352 protein (NdhS), essential for efficient operation of cyclic electron transport around photosystem I, in NADPH plastoquinone oxidoreductase (NDH-1) complexes of Synechocystis sp. PCC 6803 (2011), J. Biol. Chem., 286, 36992-37001 .
[Pan 2020] Pan, X.; Cao, D.; Xie, F.; Xu, F.; Su, X.; Mi, H.; Zhang, X.; Li, M. Structural basis for electron transport mechanism of complex I-like photosynthetic NAD(P)H dehydrogenase (2020), Nat. Commun., 11, 610 .
[Zhang 2020] Zhang, C.; Shuai, J.; Ran, Z.; Zhao, J.; Wu, Z.; Liao, R.; Wu, J.; Ma, W.; Lei, M. Structural insights into NDH-1 mediated cyclic electron transfer (2020), Nat. Commun., 11, 888 .
[Laughlin 2019] Laughlin, T.; Bayne, A.; Trempe, J.; Savage, D.; Davies, K. Structure of the complex I-like molecule NDH of oxygenic photosynthesis (2019), Nature, 566, 411-414 .
[He 2015] He, Z.; Zheng, F.; Wu, Y.; Li, Q.; Lv, J.; Fu, P.; Mi, H. NDH-1L interacts with ferredoxin via the subunit NdhS in Thermosynechococcus elongatus (2015), Photosynth. Res., 126, 341-349 .
[Battchikova 2007] Battchikova, N.; Aro, E.M. Cyanobacterial NDH-1 complexes multiplicity in function and subunit composition (2007), Physiol. Plant., 131, 22-32 .
[Zhang 2004] Zhang, P.; Battchikova, N.; Jansen, T.; Appel, J.; Ogawa, T.; Aro, E.M. Expression and functional roles of the two distinct NDH-1 complexes and the carbon acquisition complex NdhD3/NdhF3/CupA/Sll1735 in Synechocystis sp PCC 6803 (2004), Plant Cell, 16, 3326-3340 .
[Gao 2016] Gao, F.; Zhao, J.; Chen, L.; Battchikova, N.; Ran, Z.; Aro, E.; Ogawa, T.; Ma, W. The NDH-1L-PSI supercomplex is important for efficient cyclic electron transport in cyanobacteria (2016), Plant Physiol., 172, 1451-1464 .
[Wulfhorst 2014] Wulfhorst, H.; Franken, L.E.; Wessinghage, T.; Boekema, E.J.; Nowaczyk, M.M. The 5 kDa protein NdhP is essential for stable NDH-1L assembly in Thermosynechococcus elongatus (2014), PLoS ONE, 9, e103584 .
[Schuller 2019] Schuller, J.; Birrell, J.; Tanaka, H.; Konuma, T.; Wulfhorst, H.; Cox, N.; Schuller, S.; Thiemann, J.; Lubitz, W.; Setif, P.; Ikegami, T.; Engel, B.; Kurisu, G.; Nowaczyk, M. Structural adaptations of photosynthetic complex I enable ferredoxin-dependent electron transfer (2019), Science, 363, 257-260 .